Pathway: B cell receptor signaling pathway
KEGG reference pathway map04662
Class: Organismal Systems > Immune system

B cells are an important component of adaptive immunity. They produce and secrete millions of different antibody molecules, each of which recognizes a different (foreign) antigen. The B cell receptor (BCR) is an integral membrane protein complex that is composed of two immunoglobulin (Ig) heavy chains, two Ig light chains and two heterodimers of Ig-alpha and Ig-beta. After BCR ligation by antigen, three main protein tyrosine kinases (PTKs) -the SRC-family kinase LYN, SYK and the TEC-family kinase BTK- are activated. Phosphatidylinositol 3-kinase (PI3K) and phospholipase C-gamma 2 (PLC-gamma 2) are important downstream effectors of BCR signalling. This signalling ultimately results in the expression of immediate early genes that further activate the expression of other genes involved in B cell proliferation, differentiation and Ig production as well as other processes.

Interactions and regulation
IGH activates LYN.
LYN phosphorylates CD79A, CD79B, BTK, SYK and CD19.
LYN activates DAPP1 by phosphorylation.
LYN activates BANK1.
SYK phosphorylates BLNK and PLCG2.
SYK activates PIK3AP1 by phosphorylation.
BLNK binds BTK and GRB2.
BTK phosphorylates PLCG2.
PLCG2 binds BLNK.
PLCG2 is linked to RASGRP3 and PRKCB via Diacylglycerol.
PLCG2 activates D-myo-Inositol 1,4,5-trisphosphate.
PRKCB activates CARD11 by phosphorylation.
RASGRP3 activates HRAS/KRAS/NRAS.
HRAS/KRAS/NRAS acts indirectly on FOS/JUN.
HRAS/KRAS/NRAS activates RAF1.
RAF1 activates MAP2K1/MAP2K2 by phosphorylation.
MAP2K1/MAP2K2 activates ERK by phosphorylation.
ERK activates FOS/JUN by phosphorylation.
GRB2 binds SOS.
SOS activates RASGRP3.
PIK3AP1 binds PIK3CA_B_D/PIK3R1_2_3.
PIK3CA_B_D/PIK3R1_2_3 is linked to AKT via Phosphatidylinositol-3,4,5-trisphosphate.
AKT inhibits GSK3B by phosphorylation.
AKT phosphorylates the complex of IKBKB + IKBKG + IKBKA.
DAPP1 activates RAC1/RAC2/RAC3.
BANK1 binds PLCG2.
CD19 activates PIK3CA_B_D/PIK3R1_2_3 and VAV.
PTPN6 binds LILR, CD22 and CD72.
PTPN6 inhibits BTK and SYK by dephosphorylation.
BLK binds BANK1.
BLK activates PLCG2 by phosphorylation.
VAV binds BLNK.
VAV activates RAC1/RAC2/RAC3.
Calcium cation activates PPP3C/PPP3R.
PPP3C/PPP3R dephosphorylates NFATC2/NFATC1/NFATC3.
SHIP1/SHIP2 binds FCGR2B.
SHIP1/SHIP2 inhibits Phosphatidylinositol-3,4,5-trisphosphate by dephosphorylation.
The complex of MALT1 + BCL10 + CARD11 activates IKBKG by ubiquitination.
IKBKB phosphorylates NFKBIB/NFKBIA/NFKBIE.
NFKBIB/NFKBIA/NFKBIE dissociates from NFKB1/RELA.

Orthologs on the map
phosphatidylinositol-4,5-bisphosphate 3-kinase catalytic subunit alpha/beta/delta (PIK3CA_B_D, K00922) [EC 2.7.1.153]: human PIK3CA, PIK3CB, PIK3CD, PIK3CG
nuclear factor NF-kappa-B p105 subunit (NFKB1, K02580): human NFKB1
NF-kappa-B inhibitor beta (NFKBIB, K02581): human NFKBIB
phosphoinositide-3-kinase regulatory subunit alpha/beta/delta (PIK3R1_2_3, K02649): human P3R3URF-PIK3R3, PIK3R5, PIK3R1, PIK3R2, PIK3R3
GTPase HRas (HRAS, K02833): human HRAS
glycogen synthase kinase 3 beta (GSK3B, K03083) [EC 2.7.11.26]: human GSK3B
phosphatidylinositol-3,4,5-trisphosphate 5-phosphatase 1 (SHIP1, INPP5D, K03084) [EC 3.1.3.86]: human INPP5D
son of sevenless (SOS, K03099): human SOS1, SOS2; budding yeast CDC25
complement receptor type 2 (CR2, CD21, K04012): human CR2
serine/threonine-protein phosphatase 2B catalytic subunit (PPP3C, CNA, K04348) [EC 3.1.3.16]: human PPP3CA, PPP3CB, PPP3CC; budding yeast CNA1, CMP2
growth factor receptor-bound protein 2 (GRB2, K04364): human GRB2
RAF proto-oncogene serine/threonine-protein kinase (RAF1, K04366) [EC 2.7.11.1]: human RAF1
mitogen-activated protein kinase kinase 1 (MAP2K1, MEK1, K04368) [EC 2.7.12.2]: human MAP2K1
mitogen-activated protein kinase kinase 2 (MAP2K2, MEK2, K04369) [EC 2.7.12.2]: human MAP2K2
mitogen-activated protein kinase 1/3 (ERK, MAPK1_3, K04371) [EC 2.7.11.24]: human MAPK1, MAPK3; budding yeast FUS3, KSS1
proto-oncogene protein c-fos (FOS, K04379): human FOS
Ras-related C3 botulinum toxin substrate 1 (RAC1, K04392): human RAC1
nuclear factor of activated T-cells, cytoplasmic 1 (NFATC1, NFAT2, K04446): human NFAT5, NFATC1, NFATC2, NFATC3, NFATC4
transcription factor AP-1 (JUN, K04448): human JUN
RAC serine/threonine-protein kinase (AKT, K04456) [EC 2.7.11.1]: human AKT3, AKT1, AKT2
inhibitor of nuclear factor kappa-B kinase subunit alpha (IKBKA, IKKA, K04467) [EC 2.7.11.10]: human CHUK
NF-kappa-B inhibitor alpha (NFKBIA, K04734): human NFKBIA
transcription factor p65 (RELA, K04735): human RELA
tyrosine-protein phosphatase non-receptor type 6 (PTPN6, SHP1, K05697) [EC 3.1.3.48]: human PTPN6
guanine nucleotide exchange factor VAV (VAV, K05730): human VAV3, VAV1, VAV2
tyrosine-protein kinase Lyn (LYN, K05854) [EC 2.7.10.2]: human LYN
spleen tyrosine kinase (SYK, K05855) [EC 2.7.10.2]: human SYK
phosphatidylinositol phospholipase C, gamma-2 (PLCG2, K05859) [EC 3.1.4.11]: human PLCG2
NF-kappa-B inhibitor epsilon (NFKBIE, K05872): human NFKBIE
serine/threonine-protein phosphatase 2B regulatory subunit (PPP3R, CNB, K06268): human CHP1, PPP3R1, PPP3R2, CHP2; budding yeast CNB1
B-lymphocyte antigen CD19 (CD19, K06465): human CD19
CD22 antigen (CD22, SIGLEC2, K06467): human CD22
CD72 antigen (CD72, K06504): human CD72
CD79A antigen (CD79A, IGA, K06506): human CD79A
CD79B antigen (CD79B, IGB, K06507): human CD79B
CD81 antigen (CD81, TAPA1, K06508): human CD81
leukocyte immunoglobulin-like receptor (LILR, CD85, K06512): human 102725035, LILRB2, 107987425, 107987441, 107987462, LILRB1, LILRB5, LILRB4, LILRA1, LILRB3, LILRA3, LILRA2, 112268336, 112268337, 112268340, LILRA4, LILRA5, LILRA6
immunoglobulin heavy chain (IGH, K06856): human IGH
inhibitor of nuclear factor kappa-B kinase subunit beta (IKBKB, IKKB, K07209) [EC 2.7.11.10]: human IKBKB
inhibitor of nuclear factor kappa-B kinase subunit gamma (IKBKG, IKKG, K07210): human IKBKG
caspase recruitment domain-containing protein 11 (CARD11, K07367): human CARD11
B-cell CLL/lymphoma 10 (BCL10, K07368): human BCL10
mucosa-associated lymphoid tissue lymphoma translocation protein 1 (MALT1, K07369) [EC 3.4.22.-]: human MALT1
Bruton agammaglobulinemia tyrosine kinase (BTK, K07370) [EC 2.7.10.2]: human BTK
B-cell linker protein (BLNK, K07371): human BLNK
GTPase KRas (KRAS, KRAS2, K07827): human KRAS; budding yeast RAS2, RAS1
GTPase NRas (NRAS, K07828): human NRAS
Ras-related C3 botulinum toxin substrate 2 (RAC2, K07860): human RAC2
Ras-related C3 botulinum toxin substrate 3 (RAC3, K07861): human RAC3
B lymphoid tyrosine kinase (BLK, K08890) [EC 2.7.10.2]: human BLK
dual adapter for phosphotyrosine and 3-phosphotyrosine and 3-phosphoinositide (DAPP1, BAM32, K12229): human DAPP1
phosphoinositide 3-kinase adapter protein 1 (PIK3AP1, BCAP, K12230): human PIK3AP1
RAS guanyl-releasing protein 3 (RASGRP3, K12362): human RASGRP3
low affinity immunoglobulin gamma Fc receptor II-b (FCGR2B, CD32, K12560): human FCGR2B
phosphatidylinositol-3,4,5-trisphosphate 5-phosphatase 2 (SHIP2, INPPL1, K15909) [EC 3.1.3.86]: human INPPL1
nuclear factor of activated T-cells, cytoplasmic 2 (NFATC2, NFAT1, K17332): human NFATC2
nuclear factor of activated T-cells, cytoplasmic 3 (NFATC3, NFAT4, K17333): human NFATC3
classical protein kinase C beta type (PRKCB, K19662) [EC 2.7.11.13]: human PRKCB
interferon induced transmembrane protein 1 (IFITM1, CD225, K19831): human IFITM1
B-cell scaffold protein with ankyrin repeats (BANK1, K26239): human BANK1

Compounds
Calcium cation (C00076)
Diacylglycerol (C00165)
D-myo-Inositol 1,4,5-trisphosphate (C01245)
Phosphatidylinositol-3,4,5-trisphosphate (C05981)

Network elements (human)
BCR-PLCG-Calcineurin signaling pathway (N00487)
BCR-BCAP/CD19-PI3K signaling pathway (N01695)

Related pathways
MAPK signaling pathway (map04010)
Calcium signaling pathway (map04020)
NF-kappa B signaling pathway (map04064)
Ubiquitin mediated proteolysis (map04120)
PI3K-Akt signaling pathway (map04151)
Complement and coagulation cascades (map04610)
Regulation of actin cytoskeleton (map04810)

Cross-references
GO: 0050853

References
Niiro H and Clark EA. Regulation of B-cell fate by antigen-receptor signals. Nat Rev Immunol 2:945-56 (2002) doi:10.1038/nri955
Kurosaki T. Genetic analysis of B cell antigen receptor signaling. Annu Rev Immunol 17:555-92 (1999) doi:10.1146/annurev.immunol.17.1.555
Nitschke L. The role of CD22 and other inhibitory co-receptors in B-cell activation. Curr Opin Immunol 17:290-7 (2005) doi:10.1016/j.coi.2005.03.005
Morgan BP et al. Complement: central to innate immunity and bridging to adaptive responses. Immunol Lett 97:171-9 (2005) doi:10.1016/j.imlet.2004.11.010
Kurosaki T. Regulation of B-cell signal transduction by adaptor proteins. Nat Rev Immunol 2:354-63 (2002) doi:10.1038/nri801
Nitschke L and Tsubata T. Molecular interactions regulate BCR signal inhibition by CD22 and CD72. Trends Immunol 25:543-50 (2004) doi:10.1016/j.it.2004.08.002
Jumaa H et al. B cell signaling and tumorigenesis. Annu Rev Immunol 23:415-45 (2005) doi:10.1146/annurev.immunol.23.021704.115606
Rickert RC. Regulation of B lymphocyte activation by complement C3 and the B cell coreceptor complex. Curr Opin Immunol 17:237-43 (2005) doi:10.1016/j.coi.2005.03.001
Zouali M and Sarmay G. B lymphocyte signaling pathways in systemic autoimmunity: implications for pathogenesis and treatment. Arthritis Rheum 50:2730-41 (2004) doi:10.1002/art.20487
Chiles TC. Regulation and function of cyclin D2 in B lymphocyte subsets. J Immunol 173:2901-7 (2004) doi:10.4049/jimmunol.173.5.2901
Allam A and Marshall AJ. Role of the adaptor proteins Bam32, TAPP1 and TAPP2 in lymphocyte activation. Immunol Lett 97:7-17 (2005) doi:10.1016/j.imlet.2004.09.019
Gold MR. To make antibodies or not: signaling by the B-cell antigen receptor. Trends Pharmacol Sci 23:316-24 (2002) doi:10.1016/S0165-6147(02)02045-X
Fu C et al. BLNK: a central linker protein in B cell activation. Immunity 9:93-103 (1998) PMID:9697839
Okada T et al. BCAP: the tyrosine kinase substrate that connects B cell receptor to phosphoinositide 3-kinase activation. Immunity 13:817-27 (2000) doi:10.1016/S1074-7613(00)00079-0
Shinohara H et al. IkappaB kinase beta-induced phosphorylation of CARMA1 contributes to CARMA1 Bcl10 MALT1 complex formation in B cells. J Exp Med 204:3285-93 (2007) doi:10.1084/jem.20070379
PubMed ids linked to this entry: 10358768, 11163197, 12033741, 12119152, 12461567, 15322145, 15364057, 15457440, 15626471, 15752555, 15771577, 15886112, 15886119, 18086859, 9697839
